CNR1: pathway-derived functional interactions
Reactome functional interaction network. Organism: Homo sapiens.

CNR1 is functionally linked, without direction, to [same complex, shared input] GNAI1, GNAI2, GNAI3, GNAT3, GNB1, GNG2.
CNR1 is functionally linked, without direction, to [same complex] GNAO1.
CNR1 is inhibited by (-) [inhibition] GPSM1, GPSM3.